Enzyme: beta-santalene synthase
EC 4.2.3.83
Class: Lyases > Carbon-oxygen lyases > Acting on phosphates
Systematic name: (2E,6E)-farnesyl diphosphate lyase (cyclizing, (-)-beta-santalene-forming)

Reaction
* (2E,6E)-farnesyl diphosphate = (-)-beta-santalene + diphosphate

Reactions in KEGG
* trans,trans-Farnesyl diphosphate <=> beta-Santalene + Diphosphate (R10734)

Substrates
* (2E,6E)-farnesyl diphosphate

Products
* (-)-beta-santalene; diphosphate

Comment
* The enzyme synthesizes a mixture of sesquiterpenoids from (2E,6E)-farnesyl diphosphate. As well as (-)-beta-santalene (+)-alpha-santalene and (-)-exo-alpha-bergamotene are formed with traces of (+)-epi-beta-santalene. See EC 4.2.3.82 [(+)-alpha-santalene synthase], and EC 4.2.3.81 [(-)-exo-alpha-bergamotene synthase].

Orthologs
* alpha/beta-santalene synthase (K22035)

History
* EC 4.2.3.83 created 2011

References
* Jones CG et al. Sandalwood fragrance biosynthesis involves sesquiterpene synthases of both the terpene synthase (TPS)-a and TPS-b subfamilies, including santalene synthases. J Biol Chem 286:17445-54 (2011) PMID:21454632
